Pathway figure: Macrophages as a Battleground for Toxoplasma Pathogenesis
Paper: Macrophages as a Battleground for Toxoplasma Pathogenesis. Peter J. Murray. Cell Host Microbe. ;9(6):445-447. PMC3119709, F1
Text mining of the figure suggests these Homo sapiens genes: STAT3, STAT6, ARG1, IL23A, SOCS2, IL6, CSF2
Text mining of the figure suggests these Mus musculus genes: Stat3, Stat6, Arg1, Il23a, Socs2, Il6, Csf2

Caption: ROP proteins are delivered into the cell during and after parasite entry and differentially activate host signaling pathways. Type I strains use ROP16 to phosphorylate and activate STAT3 and STAT6 leading to activation of an AAM-type gene expression profile (left). By contrast, the Type II ROP16 has a negligible effect on STAT3 and STAT6. Instead, GRA15 activates NF-κB to drive a CAM-type response, while the Type I GRA15 has a negligible effect on NF-κB activation in Type I strains where ROP16 activates STAT3 and STAT6. The parasite entry pathway and structure modified from .
